Pathway figure: Diphtheria toxin-mediated regulation of mRNA translation
Paper: PARPs and ADP-ribosylation in RNA biology: from RNA expression and processing to protein translation and proteostasis. Dae-Seok Kim, et al. Genes Dev. 2020 Mar 1;34(5-6):302-320. PMC7050490, F9

Caption: Diphtheria toxin-mediated regulation of mRNA translation. Diphtheria toxin is internalized in cells by binding to cell surface receptors and is subsequently activated by cleavage of the regulatory B domain from the catalytic A domain. The activated A domain MARylates the diphthamide residue in EF2 protein using NAD+ as a substrate. Histidine is modified to diphthamide by a multi-step biosynthetic pathway. ADPRylation of EF2 attenuates protein synthesis by inhibiting (1) EF2 incorporation into ribosomes, (2) transfer of aminoacyl tRNA from the A site to P site, and (3) reverse translocation and −1 frameshifting of ribosomes during translational elongation. Loss of the members of the diphthamide biosynthesis pathway results in a loss of sensitivity to diphtheria toxin and enhanced sensitivity to TNFα-mediated apoptosis.
